MNXR172635: type 2 galactoside alpha-(1,2)-fucosyltransferase

Reaction: 1,3-beta-D-Galactosyl-(alpha-1,2-L-fucosyl)-D-glucopyranose + GDP = beta-D-galactosyl-(1->3)-N-acetyl-D-glucosamine + GDP-L-fucose
Not balanced or not checked.
Compounds:
- 1,3-beta-D-Galactosyl-(alpha-1,2-L-fucosyl)-D-glucopyranose (MNXM1100063; sabiorkM:30703)
- GDP (MNXM1103285; chebi:58189), C10H12N5O11P2, charge -3, SMILES NC1=NC2=C(N=CN2[C@@H]2O[C@H](COP(=O)([O-])OP(=O)([O-])[O-])[C@@H](O)[C@H]2O)C(=O)N1
- beta-D-galactosyl-(1->3)-N-acetyl-D-glucosamine (MNXM1106995; chebi:27707), C14H25NO11, charge 0, SMILES CC(=O)N[C@H]1C(O)O[C@H](CO)[C@@H](O)[C@@H]1O[C@@H]1O[C@H](CO)[C@H](O)[C@H](O)[C@H]1O
- GDP-L-fucose (MNXM1364175; chebi:17009), C16H25N5O15P2, charge 0, SMILES C[C@@H]1OC(OP(=O)(O)OP(=O)(O)OC[C@H]2O[C@@H](N3C=NC4=C3N=C(N)NC4=O)[C@H](O)[C@@H]2O)[C@@H](O)[C@H](O)[C@@H]1O
EC numbers: 2.4.1.344 (type 2 galactoside alpha-(1,2)-fucosyltransferase)

The same reaction in each source database:
- SABIO-RK 14813: GDP-L-fucose + Lacto-N-biose = GDP + 1,3-beta-D-Galactosyl-(alpha-1,2-L-fucosyl)-D-glucopyranose
